MIR548F1 (Homo sapiens): relations recorded in Comparative Toxicogenomics Database

MIR548F1 is affected by 4,4'-sulfonyldiphenol [PMID 31601247]; benzo[a]pyrene [PMID 27901495]; bisphenol A [PMID 31601247]; chromium(6+) [PMID 35101437]; fulvestrant [PMID 31601247].